# Phenobarbital diethylamine
KEGG drug D08356
Also called: Gratusminal (TN)

Properties:
  Formula: C12H12N2O3. C4H11N
  Exact mass: 305.1739
  Mol weight: 305.37

Efficacy:
  Anticonvulsant, Sedative-hypnotic

Pathways of the targets:
  Neuroactive ligand-receptor interaction (hsa04080)
  GABAergic synapse (hsa04727)

Interactions:
  CYP induction: CYP3A; CYP1A2, CYP2B6, CYP2C9

Class:
  Neuropsychiatric agent
  DG01567  GABA-A receptor agonist
  DG03199  Antiepileptic agent
  DG01904  Barbiturate antiepileptic
  Metabolizing enzyme inducer
  DG01637  CYP1A2 inducer
  DG02891  CYP2B6 inducer
  DG02886  CYP2C9 inducer
  DG02853  CYP3A/CYP3A4 inducer

Classification:
  Anatomical Therapeutic Chemical (ATC) classification > N NERVOUS SYSTEM > N03 ANTIEPILEPTICS > N03A ANTIEPILEPTICS > N03AA Barbiturates and derivatives > N03AA02 Phenobarbital
  Drug groups > Neuropsychiatric agent > DG01567  GABA-A receptor agonist > DG00845  Phenobarbital
  Drug groups > Neuropsychiatric agent > DG03199  Antiepileptic agent > DG01904  Barbiturate antiepileptic > DG00845  Phenobarbital
  Drug groups > Metabolizing enzyme inducer > DG01637  CYP1A2 inducer > DG00845  Phenobarbital
  Drug groups > Metabolizing enzyme inducer > DG02891  CYP2B6 inducer > DG00845  Phenobarbital
  Drug groups > Metabolizing enzyme inducer > DG02886  CYP2C9 inducer > DG00845  Phenobarbital
  Drug groups > Metabolizing enzyme inducer > DG02853  CYP3A/CYP3A4 inducer > DG00845  Phenobarbital
  Target-based classification of drugs > Ion channels > Ligand-gated ion channels > GABA (ionotropic) > GABR
  Drug metabolizing enzymes and transporters [br08309.html] > Drug metabolizing enzymes

Comment:
  Barbiturates
  ATC code: N03AA02
  Chemical structure group: DG00845
  Product (DG00845): D00506<JP> D00701<JP/US>

Cross-references:
  PubChem: 96025043
  LigandBox: D08356
